A KEGG ortholog group

Pathways
  Ubiquitin mediated proteolysis (map04120)

Functional classification
  KEGG Orthology (KO) > Brite Hierarchies > Protein families: genetic information processing > Ubiquitin system
  Enzymes > 2. Transferases > 2.3  Acyltransferases > 2.3.2  Aminoacyltransferases > 2.3.2.23  E2 ubiquitin-conjugating enzyme
  Ubiquitin system > Ubiquitin-conjugating enzymes (E2) > Ubiquitin-conjugating enzymes

This ortholog is ubiquitin-conjugating enzyme E2 C.
KEGG ortholog K06688
Symbol: UBE2C, UBC11
EC: 2.3.2.23

Genes in model organisms
  Homo sapiens (human): UBE2C
  Mus musculus (house mouse): Ube2c
  Drosophila melanogaster (fruit fly): vih
  Saccharomyces cerevisiae (budding yeast): UBC11
  Arabidopsis thaliana (thale cress): UBC20, UBC19
  Rattus norvegicus (rat): Ube2c, Ube2cl1
  Danio rerio (zebrafish): ube2c
  Schizosaccharomyces pombe (fission yeast): ubc11
  Oryza sativa japonica (Japanese rice): 4325174

Cross-references
  COG: COG5078
  GO: 0061631

References
  Williamson A et al. Identification of a physiological E2 module for the human anaphase-promoting complex. Proc Natl Acad Sci U S A 106:18213-8 (2009) doi:10.1073/pnas.0907887106
